3beta,5beta-Ketodiol (cpd16281) in ModelSEED biochemistry

formula C27H44O3, charge 0, mass 416.0; SMILES CC(C)CCC[C@@H](C)[C@H]1CC[C@@]2(O)C3=CC(=O)[C@@H]4C[C@@H](O)CC[C@]4(C)[C@H]3CC[C@]12C; InChIKey FADCOUQPHXGWQS-ZCDXYYCTSA-N

Synonyms: 2,22,25-Trideoxyecdysone; 2,22,25-trideoxyecdysone; 3beta,14alpha-Dihydroxy-5beta-cholest-7-en-6-one; 3beta,14alpha-dihydroxy-5beta-cholest-7-en-6-one; 5beta-ketodiol

KEGG C16493; MetaCyc CPD-15499

Formed in:
- Diketol + Donor-H2 <=> 3beta,5beta-Ketodiol + Acceptor (rxn47867)
Consumed in:
- 3beta,5beta-Ketodiol => 2,22-Dideoxyecdysone (rxn11519)
- 3beta,5beta-Ketodiol => 2 H+ + Diketol (rxn11523)
- O2 + 3beta,5beta-Ketodiol + Reduced flavin <=> H2O + H+ + Flavin + 2,22-Dideoxyecdysone (rxn41555)